# FIGNL1
Organism: Homo sapiens

Complexes listed under this subunit:
1. FIGNL1 x2 [PDB; PDB:3d8b]
2. FLIP-FIGNL1 DNA interstrand crosslink repair complex: FIGNL1, FIRRM [ComplexPortal; PMID 38286805, 14755292, 29608566]